Pathway figure: Intracellular signaling crosstalk modulated by natural polysaccharides in T2DM
Paper: Molecular mechanisms and structure—activity relationships of natural polysaccharides in ameliorating type 2 diabetes mellitus: a comprehensive review. Ying Zhou, et al. Front Nutr. 2026 May 29;13(NA). PMC13262198, F5
Candidate Homo sapiens genes, from OCR of the figure and alias matching: TLR4, MYD88, IRS1, KEAP1

Caption: Intracellular signaling crosstalk modulated by natural polysaccharides in T2DM. Polysaccharides restore glucose homeostasis via modulating the cross-talk of insulin signaling, inflammation, and oxidative stress. They activate the PI3K/Akt pathway in order to stimulate GLUT4 translocation. At the same time, they block the TLR4/NF-κB inflammatory axis, reducing cytokine induced serine phosphorylation of IRS-1. Secondly, induction of the Nrf2/ARE antioxidant system scavenge ROS to prevent ROS-mediated suppression of the insulin signal, thus breaking the vicious cycle of IR
